# ECM interaction
Organism: Homo sapiens
Source: ICELLNET complex, family

Members (82):
ADAM17, ADAM28, ADAM9, ADGRG1, ADGRG6, BCAM, CD44, COL10A1, COL11A1, COL11A2, COL12A1, COL13A1, COL14A1, COL15A1, COL16A1, COL17A1, COL18A1, COL19A1, COL1A1, COL1A2, COL20A1, COL21A1, COL22A1, COL24A1, COL26A1, COL27A1, COL28A1, COL2A1, COL3A1, COL4A1, COL4A2, COL4A3, COL4A4, COL4A5, COL4A6, COL5A1, COL5A2, COL5A3, COL6A1, COL6A2, COL6A3, COL6A5, COL6A6, COL7A1, COL8A1, COL8A2, COL9A1, COL9A2, COL9A3, DDR1
DDR2, FGA, FGB, FGG, FN1, HSPG2, ITGA1, ITGA10, ITGA11, ITGA2, ITGA2B, ITGA3, ITGA4, ITGA5, ITGA6, ITGA8, ITGA9, ITGAM, ITGAV, ITGB1, ITGB2, ITGB3, ITGB5, ITGB6, ITGB7, LAMA2, LAMA5, SDC4, SELL, SELP, THBS1, VCAN